Hepatic cholesterol biosynthesis pathway gene expression is globally overexpressed in the Chga knockout mouse
Global metabolic consequences of the chromogranin A-null model of hypertension: transcriptomic detection, pathway identification, and experimental verification. Ryan S. Friese, et al. Physiol Genomics. 2010 Feb;40(3):195-207. PMC2825767, Fig. 3

Hepatic cholesterol biosynthesis pathway gene expression is globally overexpressed in the Chga knockout mouse. Hepatic expression patterns of genes involved in cholesterol biosynthesis were mapped onto a biochemical pathway diagram with GenMAPP. The statistically significant and global overexpression of the pathway, including 1.56-fold overexpression of HMG-CoA reductase (Hmgcr), the rate-limiting enzyme in cholesterol biosynthesis, suggests an increase in de novo cholesterol biosynthesis in the liver of the Chga knockout mouse. Genes overexpressed in the Chga knockout are colored red, genes underexpressed in the Chga knockout are colored blue, genes lacking a statistically significant change are colored gray, and genes without expression data (i.e., the gene lacked a probe on the microarray) are shown in white. Numbers adjacent to genes indicate the fold change of differential expression. A positive number indicates a gene that is overexpressed in the knockout (Chga KO mean signal/wild-type mean signal), and a negative number refers to a gene that is underexpressed in the knockout (−wild-type mean signal/Chga KO mean signal).

Text mining of the figure suggests these Homo sapiens genes: DHCR7, HMGCR, CHGA, SC5D, MVK, NSDHL, PMVK, MVD, LSS, FDPS, SQLE, FDFT1
